Reaction: cephradine + H2O = Substituted beta-amino acid
Not balanced or not checked.
Compounds:
- cephradine (MNXM46074; chebi:3547), C16H19N3O4S, charge 0, SMILES CC1=C(C(=O)O)N2C(=O)[C@@H](NC(=O)[C@H](N)C3=CCC=CC3)[C@H]2SC1
- H2O (WATER; mnx:WATER), H2O, charge 0, SMILES [H]O[H]
- Substituted beta-amino acid (MNXM740674; sabiorkM:6865)

The same reaction in each source database:
- SABIO-RK: H2O + Cephradine = Substituted beta-amino acid

Names: beta-lactamase
EC numbers: 3.5.2.6 (beta-lactamase)
Source identifiers: SABIO-RK 10208
MetaNetX MNXR129517
